Pathway figure: Differentially expressed genes in the MICs as compared to NSPCs
Paper: Isolation and Characterization of a Population of Stem-like Progenitor Cells From an Atypical Meningioma. Prakash Rath, et al. Exp Mol Pathol. ;90(2):179-188. PMC3048914, F6
Candidate Homo sapiens genes, from OCR of the figure and alias matching: CTNNB1, TGFB3, TIMP1, SPARC, PTEN, FAS, EGFR, HAVCR1, SMAD3, FLI1, SP1, IGF1, CDKN2A, CCNE1, ETV4, CNTF, EGF

Caption: Ingenuity Pathways Analysis of the differentially expressed genes in the MICs as compared to NSPCs. A, IPA analysis associated the differential expression of MICs as related to Cancer, Cellular Growth and Proliferation, Connective Tissue Development and Function. Genes shaded red are identified as upregulated and, green, as downregulated. B, the functional analysis identified top canonical pathways, and C, diseases most significant with the differentially expressed genes. For example, Canonical pathways analysis identified the Wnt/β-catenin pathway as being the top pathway associated with the differentially expressed gene set.
